Pathway figure: The CaSR in breast cancer
Paper: Calcium-Sensing Receptor in Breast Physiology and Cancer. Wonnam Kim, et al. Front Physiol. 2016;7:440. PMC5043011, F3

Caption: The CaSR in breast cancer. In breast cancer cells, stimulation of the CaSR increases PTHrP production. Therefore, the high local calcium concentrations surrounding bone metastases would be expected to stimulate PTHrP secretion, which would stimulate osteoblasts (Ob) to produce more RANKL, thereby driving more osteolysis and releasing growth factors (GF) from the bone matrix that stimulate tumor cell growth. As a result, activation of the CaSR facilitates a feed-forward, vicious cycle of bone resorption, tumor growth and osteolysis. In addition, the CaSR increase the PMCA2 calcium pump activity to protect the breast cancer cells from calcium-mediated apoptosis, and regulates the TRPC1 calcium channel, which can stimulate proliferation. Finally, as outlined in Figure , activation of the CaSR promotes breast cancer cell proliferation and enhances cell survival by activating a nuclear PTHrP signaling pathway that inhibits p27kip1 and AIF respectively. These findings suggest that extracellular calcium may promote tumor cell growth by activating the CaSR, which, in turn, can activate PTHrP-dependent and PTHrP-independent signaling pathways that stimulate cancer cell proliferation, inhibit cancer cell death and promote osteoclastic bone resorption.
